A mathematical model (Mammalia)

Compartments: Cytosol (size 1) GO:0005829

Species
- R: initial 0.5; UniProt Q9QX70
- Rin: initial 0; UniProt Q9QX70
- x1: initial 1; UniProt P04049 RAF1
- x1p: initial 0; UniProt P04049 RAF1
- x2: initial 1; UniProt Q02750 MAP2K1
- x2p: initial 0; UniProt Q02750 MAP2K1
- x3: initial 1; UniProt P28482 MAPK1
- x3p: initial 0; UniProt P28482 MAPK1

Reactions
1. Receptor inactivation: R <=> Rin
   rate = Vm1 * R / (Km1 + R)
   with Vm1 = 1, Km1 = 0.1
   GO:0007175
2. Receptor activation: Rin <=> R
   rate = Vm2 * Rin / (Km2 + Rin)
   with Vm2 = 0.01, Km2 = 0.1
   GO:0045741
3. Kinase-1 activation: x1 <=> x1p
   modifier: R (raises the rate)
   rate = k3 * R * x1 / (Km3 + x1)
   with k3 = 1, Km3 = 0.1
   GO:0000185
4. Kinase-1 inactivation: x1p <=> x1
   rate = Vm4 * x1p / (Km4 + x1p)
   with Vm4 = 0.3, Km4 = 1
   GO:0051390
5. Kinase-2 activation: x2 <=> x2p
   modifier: x1p (raises the rate)
   rate = k5 * x1p * x2 / (Km5 + x2)
   with k5 = 1, Km5 = 0.1
   EC 2.7.11.1, GO:0000186, GO:0004709
6. Kinase-2 inactivation: x2p <=> x2
   rate = Vm6 * x2p / (Km6 + x2p)
   with Vm6 = 0.3, Km6 = 1
   GO:0051389
7. Kinase-3 activation: x3 <=> x3p
   modifier: x2p (raises the rate)
   rate = k7 * x2p * x3 / (Km7 + x3)
   with k7 = 1, Km7 = 0.1
   EC 2.7.12.2, GO:0000187, GO:0004708
8. Kinase-3 inactivation: x3p <=> x3
   rate = Vm8 * x3p / Km8 / (1 + x3p / Km8 + Inh / Ki8)
   with Vm8 = 0.3, Km8 = 1, Inh = 0, Ki8 = 1
   GO:0043407

This is Hornberg2005_ERKcascade (BioModels BIOMD0000000084).

Organism: Mammalia
Publication: PMID 15634347
Annotated as: GO:0000165, GO:0007173, KEGG rno04010

SBML level 2 code generated for the JWS Online project by Jacky Snoep using PySCeS
Run this model online at http://jjj.biochem.sun.ac.za
To cite JWS Online please refer to: Olivier, B.G. and Snoep, J.L. (2004) Web-based modelling using JWS Online , Bioinformatics, 20:2143-2144
Biomodels Curation The model reproduces the time series depicted in Fig 2 of the paper. Also, by varying the values of Vmax for the second kinase (k5) the time series of X3P as shown in Fig3 can be reproduced. The model was successfully tested on MathSBML and Jarnac.